hcn4 (ZFIN:ZDB-GENE-050420-360)
GO-CAM causal activity model. Organism: Danio rerio.

Annotated activities:
- hcn4 acts causally upstream of or within heart contraction [PMID 28803248]